Organism: Homo sapiens
Source: CORUM
Cell line: Ishikawa cells
Purification: chromatin immunoprecipitation assay
Reference: PMID 31744881

Subunits (2):
- NCOA6 (nuclear receptor coactivator 6): Nuclear receptor coactivator 6
- ESR1 (estrogen receptor 1): Estrogen receptor

Complex: ESR1-NCOA6 complex
Formation of the ESR1-NCOA6 complex occurs in a ligand (E2)-dependent manner.
Functions: nucleus; response to estradiol; cellular response to hormone stimulus; positive regulation of DNA-templated transcription
Drugs: Using RT-PCR experiments, it was shown that estradiol (E2) increases the activity of the ESR1-NCOA6 complex (PMID: 31744881).
